Published model iAN840m: Nucleotide Salvage Pathway
Organism: an organism that the file does not name
78 reactions and 36 genes.
The model file names no subsystems; reactions are grouped by the subsystem or pathway that their identifiers have in BiGG, VMH, KEGG or MetaCyc, so a group may be only a fragment of its pathway.

- AMP_C10H12N5O7P + ATP_C10H12N5O13P3 ⇌ 2 ADP_C10H12N5O10P2 in the cytosol. adenylate_kinase (EC 2.7.4.3), encoded by adk.
- AMP_C10H12N5O7P + GTP_C10H12N5O14P3 ⇌ ADP_C10H12N5O10P2 + GDP_C10H12N5O11P2 in the cytosol. adentylate kinase (GTP) (EC 2.7.4.10, 2.7.4.4), encoded by adk.
- AMP_C10H12N5O7P + ITP_C10H11N4O14P3 ⇌ ADP_C10H12N5O10P2 + IDP_C10H11N4O11P2 in the cytosol. adentylate kinase (ITP), encoded by adk.
- ATP_C10H12N5O13P3 + CMP_C9H12N3O8P ⇌ ADP_C10H12N5O10P2 + CDP_C9H12N3O11P2 in the cytosol. cytidylate kinase (CMP) (EC 2.7.4.14, 2.7.4.25), encoded by cmk.
- ATP_C10H12N5O13P3 + dCMP_C9H12N3O7P ⇌ ADP_C10H12N5O10P2 + dCDP_C9H12N3O10P2 in the cytosol. cytidylate kinase (dCMP) (EC 2.7.4.13, 2.7.4.14, 2.7.4.25), encoded by cmk.
- ATP_C10H12N5O13P3 + dGMP_C10H12N5O7P ⇌ ADP_C10H12N5O10P2 + dGDP_C10H12N5O10P2 in the cytosol. deoxyguanylate kinase (dGMP:ATP) (EC 2.7.4.12, 2.7.4.13, 2.7.4.8), encoded by gmk.
- ATP_C10H12N5O13P3 + dTMP_C10H13N2O8P ⇌ ADP_C10H12N5O10P2 + dTDP_C10H13N2O11P2 in the cytosol. dTMP_kinase (EC 2.7.4.12, 2.7.4.13, 2.7.4.9), encoded by YP2249.
- ATP_C10H12N5O13P3 + GMP_C10H12N5O8P ⇌ ADP_C10H12N5O10P2 + GDP_C10H12N5O11P2 in the cytosol. guanylate kinase (GMP:ATP) (EC 2.7.4.8), encoded by gmk.
- ATP_C10H12N5O13P3 + GDP_C10H12N5O11P2 ⇌ ADP_C10H12N5O10P2 + GTP_C10H12N5O14P3 in the cytosol. nucleoside diphosphate kinase (ATP:GDP) (EC 2.7.4.6), encoded by ndk.
- ATP_C10H12N5O13P3 + UDP_C9H11N2O12P2 ⇌ ADP_C10H12N5O10P2 + UTP_C9H11N2O15P3 in the cytosol. nucleoside diphosphate kinase (ATP:UDP) (EC 2.7.4.6), encoded by ndk.
- ATP_C10H12N5O13P3 + CDP_C9H12N3O11P2 ⇌ ADP_C10H12N5O10P2 + CTP_C9H12N3O14P3 in the cytosol. nucleoside diphosphate kinase (ATP:CDP) (EC 2.7.4.6), encoded by ndk.
- ATP_C10H12N5O13P3 + dTDP_C10H13N2O11P2 ⇌ ADP_C10H12N5O10P2 + dTTP_C10H13N2O14P3 in the cytosol. nucleoside diphosphate kinase (ATP:dTDP) (EC 2.7.4.6), encoded by ndk.
- ATP_C10H12N5O13P3 + dGDP_C10H12N5O10P2 ⇌ ADP_C10H12N5O10P2 + dGTP_C10H12N5O13P3 in the cytosol. nucleoside diphosphate kinase (ATP:dGDP) (EC 2.7.4.6), encoded by ndk.
- ATP_C10H12N5O13P3 + dUDP_C9H11N2O11P2 ⇌ ADP_C10H12N5O10P2 + dUTP_C9H11N2O14P3 in the cytosol. nucleoside diphosphate kinase (ATP:dUDP) (EC 2.7.4.6), encoded by ndk.
- ATP_C10H12N5O13P3 + dCDP_C9H12N3O10P2 ⇌ ADP_C10H12N5O10P2 + dCTP_C9H12N3O13P3 in the cytosol. nucleoside diphosphate kinase (ATP:dCDP) (EC 2.7.4.6), encoded by ndk.
- ATP_C10H12N5O13P3 + dADP_C10H12N5O9P2 ⇌ ADP_C10H12N5O10P2 + dATP_C10H12N5O12P3 in the cytosol. nucleoside diphosphate kinase (ATP:dADP) (EC 2.7.4.6), encoded by ndk.
- ADP_C10H12N5O10P2 + Reduced thioredoxin → dADP_C10H12N5O9P2 + H2O_H2O + Oxidized thioredoxin in the cytosol. ribonucleoside diphosphate reductase (ADP) (EC 1.17.4.1), encoded by (YP0924 and YPpMT047) or (YP0924 and nrdA) or (YP0924 and nrdE) or (YPpMT046 and YPpMT047) or (YPpMT046 and nrdA) or (YPpMT046 and nrdE) or (nrdF and YPpMT047) or (nrdF and nrdA) or (nrdF and nrdE).
- P1 P4 Bis 5 adenosyl tetraphosphate + H2O_H2O → 2 ADP_C10H12N5O10P2 + 2 H_H in the cytosol. Ap4A_hydrolase (EC 3.6.1.41), encoded by apaH.
- ATP_C10H12N5O13P3 + UMP_C9H11N2O9P ⇌ ADP_C10H12N5O10P2 + UDP_C9H11N2O12P2 in the cytosol. UMP_kinase (EC 2.7.4.14, 2.7.4.22, 2.7.4.4), encoded by cmk or pyrH.
- ATP_C10H12N5O13P3 + dUMP_C9H11N2O8P ⇌ ADP_C10H12N5O10P2 + dUDP_C9H11N2O11P2 in the cytosol. uridylate kinase (dUMP) (EC 2.7.4.13, 2.7.4.4, 2.7.4.9), encoded by YP2249.
- Reduced thioredoxin + UDP_C9H11N2O12P2 → dUDP_C9H11N2O11P2 + H2O_H2O + Oxidized thioredoxin in the cytosol. ribonucleoside diphosphate reductase (UDP) (EC 1.17.4.1), encoded by (YP0924 and YPpMT047) or (YP0924 and nrdA) or (YP0924 and nrdE) or (YPpMT046 and YPpMT047) or (YPpMT046 and nrdA) or (YPpMT046 and nrdE) or (nrdF and YPpMT047) or (nrdF and nrdA) or (nrdF and nrdE).
- P1 P5 Bis 5 adenosyl pentaphosphate + H2O_H2O → ADP_C10H12N5O10P2 + ATP_C10H12N5O13P3 + 2 H_H in the cytosol. Ap5A_hydrolase (EC 3.6.1.61), encoded by apaH.
- ATP_C10H12N5O13P3 → cAMP_C10H11N5O6P + Diphosphate_HO7P2 in the cytosol. adenylate_cyclase (EC 4.6.1.1), encoded by cyaB.
- ATP_C10H12N5O13P3 + Deoxyuridine_C9H12N2O5 → ADP_C10H12N5O10P2 + dUMP_C9H11N2O8P + H_H in the cytosol. deoxyuridine kinase (ATP:Deoxyuridine) (EC 2.7.1.145, 2.7.1.21), encoded by YP1975.
- dUMP_C9H11N2O8P + H2O_H2O → Deoxyuridine_C9H12N2O5 + Phosphate_HO4P in the cytosol. 5' nucleotidase (dUMP) (EC 3.1.3.5, 3.1.3.89), encoded by YP2370 or surE.
- Deoxyuridine_C9H12N2O5 + Phosphate_HO4P ⇌ 2 Deoxy D ribose 1 phosphate + Uracil_C4H4N2O2 in the cytosol. deoxyuridine_phosphorylase (EC 2.4.2.1, 2.4.2.2, 2.4.2.3), encoded by deoD.
- Deoxyadenosine_C10H13N5O3 + Phosphate_HO4P ⇌ 2 Deoxy D ribose 1 phosphate + Adenine_C5H5N5 in the cytosol. purine nucleoside phosphorylase (Deoxyadenosine) (EC 2.4.2.1), encoded by deoD.
- Deoxyguanosine_C10H13N5O4 + Phosphate_HO4P ⇌ 2 Deoxy D ribose 1 phosphate + Guanine_C5H5N5O in the cytosol. purine nucleoside phosphorylase (Deoxyguanosine) (EC 2.4.2.1, 2.4.2.4), encoded by deoD.
- Deoxyinosine_C10H12N4O4 + Phosphate_HO4P ⇌ 2 Deoxy D ribose 1 phosphate + Hypoxanthine_C5H4N4O in the cytosol. purine nucleoside phosphorylase (Deoxyinosine) (EC 2.4.2.1, 2.4.2.4), encoded by deoD.
- Phosphate_HO4P + Thymidine_C10H14N2O5 ⇌ 2 Deoxy D ribose 1 phosphate + Thymine_C5H6N2O2 in the cytosol. thymidine_phosphorylase (EC 2.4.2.2, 2.4.2.4), encoded by deoA.
- Hypoxanthine_C5H4N4O + 5 Phospho alpha D ribose 1 diphosphate → IMP_C10H11N4O8P + Diphosphate_HO7P2 in the cytosol. hypoxanthine phosphoribosyltransferase (Hypoxanthine) (EC 2.4.2.8), encoded by hpt.
- H2O_H2O + IMP_C10H11N4O8P → Inosine_C10H12N4O5 + Phosphate_HO4P in the cytosol. 5' nucleotidase (IMP) (EC 3.1.3.5, 3.1.3.99), encoded by YP2370 or surE.
- ATP_C10H12N5O13P3 + Inosine_C10H12N4O5 → ADP_C10H12N5O10P2 + H_H + IMP_C10H11N4O8P in the cytosol. insosine_kinase (EC 2.7.1.73), encoded by gsk.
- Cytosine_C4H5N3O + H2O_H2O + H_H → Ammonium_H4N + Uracil_C4H4N2O2 in the cytosol. Cytosine_deaminase (EC 3.5.4.1), encoded by codA.
- Phosphate_HO4P + Uridine_C9H12N2O6 ⇌ alpha D Ribose 1 phosphate + Uracil_C4H4N2O2 in the cytosol. pyrimidine nucleoside phosphorylase (uracil) (EC 2.4.2.2, 2.4.2.3), encoded by udp.
- Adenosine_C10H13N5O4 + Phosphate_HO4P ⇌ Adenine_C5H5N5 + alpha D Ribose 1 phosphate in the cytosol. purine nucleoside phosphorylase (Adenosine) (EC 2.4.2.1), encoded by deoD.
- Adenine_C5H5N5 + 5 Phospho alpha D ribose 1 diphosphate → AMP_C10H12N5O7P + Diphosphate_HO7P2 in the cytosol. adenine_phosphoribosyltransferase (EC 2.4.2.7, 2.4.2.8), encoded by (apt1 and hpt) or (apt2 and hpt).
- AMP_C10H12N5O7P + H2O_H2O → Adenosine_C10H13N5O4 + Phosphate_HO4P in the cytosol. 5' nucleotidase (AMP) (EC 3.1.3.5), encoded by YP2370 or surE.
- Guanosine_C10H13N5O5 + Phosphate_HO4P ⇌ Guanine_C5H5N5O + alpha D Ribose 1 phosphate in the cytosol. purine nucleoside phosphorylase (Guanosine) (EC 2.4.2.1, 2.4.2.15), encoded by deoD.
- Guanine_C5H5N5O + 5 Phospho alpha D ribose 1 diphosphate → GMP_C10H12N5O8P + Diphosphate_HO7P2 in the cytosol. guanine_phosphoribosyltransferase (EC 2.4.2.22, 2.4.2.7, 2.4.2.8), encoded by (apt1 and gpt and hpt) or (apt2 and gpt and hpt).
- GMP_C10H12N5O8P + H2O_H2O → Guanosine_C10H13N5O5 + Phosphate_HO4P in the cytosol. 5' nucleotidase (GMP) (EC 3.1.3.5), encoded by YP2370 or surE.
- ATP_C10H12N5O13P3 + Guanosine_C10H13N5O5 → ADP_C10H12N5O10P2 + GMP_C10H12N5O8P + H_H in the cytosol. guanosine_kinase (EC 2.7.1.73), encoded by gsk.
- Cytidine_C9H13N3O5 + H2O_H2O + H_H → Ammonium_H4N + Uridine_C9H12N2O6 in the cytosol. cytidine_deaminase (EC 3.5.4.5), encoded by cdd.
- GTP_C10H12N5O14P3 + Uridine_C9H12N2O6 → GDP_C10H12N5O11P2 + H_H + UMP_C9H11N2O9P in the cytosol. uridine kinase (GTP:Uridine) (EC 2.7.1.48), encoded by udk.
- GDP_C10H12N5O11P2 + Reduced thioredoxin → dGDP_C10H12N5O10P2 + H2O_H2O + Oxidized thioredoxin in the cytosol. ribonucleoside diphosphate reductase (GDP) (EC 1.17.4.1), encoded by (YP0924 and YPpMT047) or (YP0924 and nrdA) or (YP0924 and nrdE) or (YPpMT046 and YPpMT047) or (YPpMT046 and nrdA) or (YPpMT046 and nrdE) or (nrdF and YPpMT047) or (nrdF and nrdA) or (nrdF and nrdE).
- dCTP_C9H12N3O13P3 + H2O_H2O + H_H → dUTP_C9H11N2O14P3 + Ammonium_H4N in the cytosol. dCTP_deaminase (EC 3.5.4.13), encoded by dcd.
- dUTP_C9H11N2O14P3 + H2O_H2O → dUMP_C9H11N2O8P + H_H + Diphosphate_HO7P2 in the cytosol. dUTP_diphosphatase (EC 3.6.1.-, 3.6.1.23, 3.6.1.9), encoded by dut.
- dUMP_C9H11N2O8P + 5 10 Methylenetetrahydrofolate → 7 8 Dihydrofolate + dTMP_C10H13N2O8P in the cytosol. thymidylate_synthase (EC 2.1.1.45), encoded by thyA.
- dTMP_C10H13N2O8P + H2O_H2O → Phosphate_HO4P + Thymidine_C10H14N2O5 in the cytosol. 5' nucleotidase (dTMP) (EC 3.1.3.35, 3.1.3.5, 3.1.3.89), encoded by YP2370 or surE.
- Inosine_C10H12N4O5 + Phosphate_HO4P ⇌ Hypoxanthine_C5H4N4O + alpha D Ribose 1 phosphate in the cytosol. purine nucleoside phosphorylase (Inosine) (EC 2.4.2.1, 2.4.2.15), encoded by deoD.
- Phosphate_HO4P + Xanthosine_C10H12N4O6 ⇌ alpha D Ribose 1 phosphate + Xanthine_C5H4N4O2 in the cytosol. purine nucleoside phosphorylase (Xanthosine) (EC 2.4.2.-, 2.4.2.1), encoded by deoD or xapA.
- 5 Phospho alpha D ribose 1 diphosphate + Xanthine_C5H4N4O2 → Diphosphate_HO7P2 + Xanthosine 5 phosphate in the cytosol. xanthine_phosphoribosyltransferase (EC 2.4.2.22, 2.4.2.8), encoded by gpt and hpt.
- H2O_H2O + Xanthosine 5 phosphate → Phosphate_HO4P + Xanthosine_C10H12N4O6 in the cytosol. 5' nucleotidase (XMP) (EC 3.1.3.5), encoded by YP2370 or surE.
- ATP_C10H12N5O13P3 + Thymidine_C10H14N2O5 → ADP_C10H12N5O10P2 + dTMP_C10H13N2O8P + H_H in the cytosol. thymidine kinase (ATP:thymidine) (EC 2.7.1.145, 2.7.1.21), encoded by YP1975.
- Deoxycytidine_C9H13N3O4 + H2O_H2O + H_H → Deoxyuridine_C9H12N2O5 + Ammonium_H4N in the cytosol. deoxycytidine_deaminase (EC 3.5.4.5), encoded by cdd.
- P1 P4 Bis 5 guanosyl tetraphosphate + H2O_H2O → 2 GDP_C10H12N5O11P2 + 2 H_H in the cytosol. Gp4G_hydrolase, encoded by apaH.
- H2O_H2O + UMP_C9H11N2O9P → Phosphate_HO4P + Uridine_C9H12N2O6 in the cytosol. 5' nucleotidase (UMP) (EC 3.1.3.5), encoded by YP2370 or surE.
- dCMP_C9H12N3O7P + H2O_H2O → Deoxycytidine_C9H13N3O4 + Phosphate_HO4P in the cytosol. 5' nucleotidase (dCMP) (EC 3.1.3.5, 3.1.3.89), encoded by YP2370 or surE.
- CMP_C9H12N3O8P + H2O_H2O → Cytidine_C9H13N3O5 + Phosphate_HO4P in the cytosol. 5' nucleotidase (CMP) (EC 3.1.3.5, 3.1.3.91), encoded by YP2370 or surE.
- Cytidine_C9H13N3O5 + GTP_C10H12N5O14P3 → CMP_C9H12N3O8P + GDP_C10H12N5O11P2 + H_H in the cytosol. cytidine kinase (GTP) (EC 2.7.1.213, 2.7.1.48), encoded by udk.
- dAMP_C10H12N5O6P + H2O_H2O → Deoxyadenosine_C10H13N5O3 + Phosphate_HO4P in the cytosol. 5' nucleotidase (dAMP) (EC 3.1.3.5, 3.1.3.89), encoded by YP2370 or surE.
- dGMP_C10H12N5O7P + H2O_H2O → Deoxyguanosine_C10H13N5O4 + Phosphate_HO4P in the cytosol. 5' nucleotidase (dGMP) (EC 3.1.3.5, 3.1.3.89), encoded by YP2370 or surE.
- dGTP_C10H12N5O13P3 + H2O_H2O → dGMP_C10H12N5O7P + H_H + Diphosphate_HO7P2 in the cytosol. Nucleoside triphosphate pyrophosphorylase (dgtp) (EC 3.6.1.-, 3.6.1.19, 3.6.1.9), encoded by mazG.
- GTP_C10H12N5O14P3 + H2O_H2O → GMP_C10H12N5O8P + H_H + Diphosphate_HO7P2 in the cytosol. Nucleoside triphosphate pyrophosphorylase (gtp) (EC 3.6.1.-, 3.6.1.8, 3.6.1.9), encoded by mazG.
- dCTP_C9H12N3O13P3 + H2O_H2O → dCMP_C9H12N3O7P + H_H + Diphosphate_HO7P2 in the cytosol. Nucleoside triphosphate pyrophosphorylase (dctp) (EC 3.6.1.12, 3.6.1.65, 3.6.1.9), encoded by mazG.
- CTP_C9H12N3O14P3 + H2O_H2O → CMP_C9H12N3O8P + H_H + Diphosphate_HO7P2 in the cytosol. Nucleoside triphosphate pyrophosphorylase (ctp) (EC 3.6.1.65, 3.6.1.8, 3.6.1.9), encoded by mazG.
- dATP_C10H12N5O12P3 + H2O_H2O → dAMP_C10H12N5O6P + H_H + Diphosphate_HO7P2 in the cytosol. Nucleoside triphosphate pyrophosphorylase (datp) (EC 3.6.1.19, 3.6.1.9), encoded by mazG.
- ATP_C10H12N5O13P3 + H2O_H2O → AMP_C10H12N5O7P + H_H + Diphosphate_HO7P2 in the cytosol. Nucleoside triphosphate pyrophosphorylase (atp) (EC 3.6.1.8, 3.6.1.9), encoded by mazG.
- dTTP_C10H13N2O14P3 + H2O_H2O → dTMP_C10H13N2O8P + H_H + Diphosphate_HO7P2 in the cytosol. Nucleoside triphosphate pyrophosphorylase (dttp) (EC 3.6.1.19, 3.6.1.9), encoded by mazG.
- H2O_H2O + UTP_C9H11N2O15P3 → H_H + Diphosphate_HO7P2 + UMP_C9H11N2O9P in the cytosol. Nucleoside triphosphate pyrophosphorylase (utp) (EC 3.6.1.8, 3.6.1.9), encoded by mazG.
- dGTP_C10H12N5O13P3 + H2O_H2O → Deoxyguanosine_C10H13N5O4 + Inorganic triphosphate in the cytosol. Nucleoside triphosphate tripolyhydrolase (EC 3.1.5.1), encoded by dgt.
- GTP_C10H12N5O14P3 + H2O_H2O → Guanosine_C10H13N5O5 + Inorganic triphosphate in the cytosol. Nucleoside triphosphate tripolyhydrolase, encoded by dgt.
- 5 Phospho alpha D ribose 1 diphosphate + Uracil_C4H4N2O2 → Diphosphate_HO7P2 + UMP_C9H11N2O9P in the cytosol. uracil_phosphoribosyltransferase (EC 2.4.2.9), encoded by upp.
- ATP_C10H12N5O13P3 + Reduced thioredoxin → dATP_C10H12N5O12P3 + H2O_H2O + Oxidized thioredoxin in the cytosol. ribonucleoside triphosphate reductase (ATP) (EC 1.17.4.2), encoded by nrdD.
- CTP_C9H12N3O14P3 + Reduced thioredoxin → dCTP_C9H12N3O13P3 + H2O_H2O + Oxidized thioredoxin in the cytosol. ribonucleoside triphosphate reductase (CTP) (EC 1.17.4.2), encoded by nrdD.
- Reduced thioredoxin + UTP_C9H11N2O15P3 → dUTP_C9H11N2O14P3 + H2O_H2O + Oxidized thioredoxin in the cytosol. ribonucleoside triphosphate reductase (UTP) (EC 1.17.4.2), encoded by nrdD.
- GTP_C10H12N5O14P3 + Reduced thioredoxin → dGTP_C10H12N5O13P3 + H2O_H2O + Oxidized thioredoxin in the cytosol. ribonucleoside triphosphate reductase (GTP) (EC 1.17.4.2), encoded by nrdD.
- CDP_C9H12N3O11P2 + Reduced thioredoxin → dCDP_C9H12N3O10P2 + H2O_H2O + Oxidized thioredoxin in the cytosol. ribonucleoside diphosphate reductase (CDP) (EC 1.17.4.1), encoded by (YP0924 and YPpMT047) or (YP0924 and nrdA) or (YP0924 and nrdE) or (YPpMT046 and YPpMT047) or (YPpMT046 and nrdA) or (YPpMT046 and nrdE) or (nrdF and YPpMT047) or (nrdF and nrdA) or (nrdF and nrdE).

Genes: adk, cyaB, apt1, hpt, apt2, apaH, codA, cdd, udk, cmk, dcd, gmk, YP2249, YP1975, deoD, dut, gsk, gpt, ndk, YP2370, surE, mazG, dgt, xapA, udp, YP0924, YPpMT047, nrdA, nrdE, YPpMT046, nrdF, nrdD, deoA, thyA, pyrH, upp